N(7)-methylguanine-tRNA biosynthesis in Legionella pneumophila (strain Lens)

Class: tRNA modification

Member: tRNA (guanine-N(7)-)-methyltransferase, gene trmB (lpl0521), UniProt Q5WZ61, EC 2.1.1.33
  guanosine(46) in tRNA + S-adenosyl-L-methionine = N(7)-methylguanosine(46) in tRNA + S-adenosyl-L-homocysteine [RHEA:42708]
  Function: Catalyzes the formation of N(7)-methylguanine at position 46 (m7G46) in tRNA.
  Evidence for the pathway: by sequence model
